Reaction: S-adenosyl-L-methionine:cytochrome-c-L-lysine N6-methyltransferase
KEGG reaction R04145

Equation
S-Adenosyl-L-methionine + Cytochrome c L-lysine <=> S-Adenosyl-L-homocysteine + Cytochrome c N6-methyl-L-lysine

Compounds
* S-Adenosyl-L-methionine (C00019, C15H22N6O5S)
* S-Adenosyl-L-homocysteine (C00021, C14H20N6O5S)
* Cytochrome c L-lysine (C03105, C7H13N3O2R2)
* Cytochrome c N6-methyl-L-lysine (C04061, C8H15N3O2R2)

Substrate-product pairs
* S-Adenosyl-L-methionine / S-Adenosyl-L-homocysteine (RC00003)
* Cytochrome c L-lysine / Cytochrome c N6-methyl-L-lysine (RC00060)

Enzymes
* [cytochrome c]-lysine N-methyltransferase (EC 2.1.1.59)

Cross-references
* RHEA: 24315
